OR2C1 (olfactory receptor, family 2, subfamily C, member 1)
Signalling relations curated in SPIKE. Organism: Homo sapiens.

- Member of: Olfactory receptors-F2 (family)